Gene interaction network map of each group
Potential Effects of Low-Level Toluene Exposure on the Nervous System of Mothers and Infants. So Yeon Yu, et al. Int J Mol Sci. 2024 Jun;25(11). PMC11172598, F1

Gene interaction network map of each group. (A) Maternal group and (B) infant group. This network is composed of the top network, and was analyzed using the QIAGEN Ingenuity Pathway Analysis program

Automatic matches of the figure's words to Homo sapiens gene names (unchecked): ALDH1A2, CACNA1E, NUDT6, KIN
